Taurocholate (cpd03047) in ModelSEED biochemistry

formula C26H44NO7S, charge -1, mass 514.0; SMILES C[C@H](CCC(=O)NCCS(=O)(=O)[O-])[C@H]1CC[C@H]2[C@@H]3[C@H](O)C[C@@H]4C[C@H](O)CC[C@]4(C)[C@H]3C[C@H](O)[C@]12C; InChIKey WBWWGRHZICKQGZ-HZAMXZRMSA-M

Synonyms: 2-(((3alpha,5beta,7alpha,12alpha)-3,7,12-Trihydroxy-24- oxocholan-24-yl)amino)ethanesulfonic acid; 2-(((3alpha,5beta,7alpha,12alpha)-3,7,12-Trihydroxy-24- oxocholan-24-yl)amino)ethanesulphonic acid; 2-((3-alpha,7-alpha,12-alpha-trihydroxy-24-oxo-5-beta-cholan- 24-yl)amino)ethanesulfonic acid; 2-[(3alpha,7alpha,12alpha-trihydroxy-24-oxo-5beta-cholan-24-yl)amino]ethanesulfonate; 3alpha,7alpha,12alpha-trihydroxy-5beta-cholanic acid 24-taurine; N-choloyl-taurine; N-choloyltaurine; Cholyltaurine

KEGG C05122; MetaCyc CPD-3743; ChEBI 36257; BiGG tchola

Formed in:
- Taurine + Choloyl-CoA <=> CoA + H+ + Taurocholate (rxn02640, EC 2.3.1.65)
- H+ [outside] + Taurocholate [outside] <=> H+ [inside] + Taurocholate [inside] (rxn05731)
- H2O [inside] + ATP [inside] + Taurocholate [outside] => ADP [inside] + Phosphate [inside] + H+ [inside] + Taurocholate [inside] (rxn13403)
- H2O [inside] + ATP [inside] + Taurocholate [inside] => ADP [inside] + Phosphate [inside] + H+ [inside] + Taurocholate [outside] (rxn52876)
- H2O [inside] + ATP [inside] + GSH [inside] + Taurocholate [inside] <=> ADP [inside] + Phosphate [inside] + GSH [outside] + H+ [inside] + Taurocholate [outside] (rxn56083)
- Adenosine 3-5-bisphosphate + H+ + taurocholate 7-sulfate => 3-phosphoadenylylsulfate + Taurocholate (rxn56345)
Consumed in:
- H2O + Taurocholate <=> Taurine + Cholate (rxn02015, EC 3.5.1.24)
- NAD + Taurocholate <=> NADH + H+ + 7-oxo-taurodeoxycholate (rxn53582)